morin
Mus musculus, Comparative Toxicogenomics Database, MeSH C008548

Morin results in decreased expression of mRNA:
- Mmp9 (PMID 16304905)

Morin affects the localization of protein:
- Pparg (PMID 36121554)

Morin binds to protein:
- Pparg (PMID 36121554)

Interactions in context:
- 2-chloro-5-nitrobenzanilide inhibits the reaction [morin inhibits the reaction [COL2A1 protein results in increased expression of FASN mRNA]] (PMID 36121554)
- morin inhibits the reaction [COL2A1 protein results in increased expression of FASN mRNA] (PMID 36121554)
- morin affects the reaction [beta-Naphthoflavone results in increased expression of CYP1A1 mRNA] (PMID 20930378)
- morin inhibits the reaction [[Lipopolysaccharides co-treated with Thioglycolates] results in increased expression of IL1B mRNA] (PMID 22698256)
- morin inhibits the reaction [Lipopolysaccharides results in increased expression of IL1B mRNA] (PMID 22698256)
- morin inhibits the reaction [[Lipopolysaccharides co-treated with Thioglycolates] results in increased expression of IL6 mRNA] (PMID 22698256)
- morin inhibits the reaction [Lipopolysaccharides results in increased expression of IL6 mRNA] (PMID 22698256)
- morin inhibits the reaction [Calcium results in increased expression of KRT1 mRNA] (PMID 12069687)
- morin inhibits the reaction [[Lipopolysaccharides co-treated with Thioglycolates] results in increased expression of NOS2 mRNA] (PMID 22698256)
- 2-chloro-5-nitrobenzanilide inhibits the reaction [morin promotes the reaction [PPARG protein binds to SP1 protein]] (PMID 36121554)
- morin promotes the reaction [PPARG protein binds to SP1 protein] (PMID 36121554)
- morin inhibits the reaction [[Lipopolysaccharides co-treated with Thioglycolates] results in increased expression of TNF mRNA] (PMID 22698256)
- morin inhibits the reaction [Lipopolysaccharides results in increased expression of TNF mRNA] (PMID 22698256)
- morin inhibits the reaction [Lipopolysaccharides results in increased secretion of TNF protein] (PMID 22698256)

Effects on cell and tissue processes:
- morin inhibits the reaction [teleocidins results in increased activation of protein kinase C activity], in Skin (PMID 3089985)
- morin analog results in decreased cell population proliferation, in Skull, Osteoblasts, Cell Line (PMID 24125835)
- morin results in decreased cell population proliferation, in Skull, Osteoblasts, Cell Line (PMID 24125835)
- morin inhibits the reaction [INS protein results in increased establishment of protein localization to plasma membrane], in 3T3-L1 Cells (PMID 30591588)
- morin inhibits the reaction [[INS protein results in increased establishment of protein localization to plasma membrane] which affects the localization of SLC2A4 protein], in 3T3-L1 Cells (PMID 30591588)
- [morin results in decreased T-helper 17 cell lineage commitment] which affects fatty acid metabolic process, in T-Lymphocytes, Cells, Cultured (PMID 36121554)
- [[morin results in decreased T-helper 17 cell lineage commitment] which affects fatty acid metabolic process] which results in decreased abundance of decanoic acid, in T-Lymphocytes, Cells, Cultured (PMID 36121554)
- [[morin results in decreased T-helper 17 cell lineage commitment] which affects fatty acid metabolic process] which results in decreased abundance of Linoleic Acid, in T-Lymphocytes, Cells, Cultured (PMID 36121554)
- [[morin results in decreased T-helper 17 cell lineage commitment] which affects fatty acid metabolic process] which results in decreased abundance of Oleic Acid, in T-Lymphocytes, Cells, Cultured (PMID 36121554)
- [[morin results in decreased T-helper 17 cell lineage commitment] which affects fatty acid metabolic process] which results in decreased abundance of pelargonic acid, in T-Lymphocytes, Cells, Cultured (PMID 36121554)
- [[morin results in decreased T-helper 17 cell lineage commitment] which affects fatty acid metabolic process] which results in decreased abundance of stearic acid, in T-Lymphocytes, Cells, Cultured (PMID 36121554)
- [morin results in decreased T-helper 17 cell lineage commitment] which affects lipid metabolic process, in T-Lymphocytes, Cells, Cultured (PMID 36121554)
- [[morin results in decreased T-helper 17 cell lineage commitment] which affects lipid metabolic process] which results in decreased abundance of Lipids, in T-Lymphocytes, Cells, Cultured (PMID 36121554)
- morin inhibits the reaction [Lipopolysaccharides results in increased prostaglandin biosynthetic process], in Macrophages, Cell Line (PMID 21341175)
- morin affects protein import into nucleus, in T-Lymphocytes, Cell Line, Tumor (PMID 36121554)
- [morin affects protein import into nucleus] which results in increased import of PPARG protein, in T-Lymphocytes, Cell Line, Tumor (PMID 36121554)
- morin analog results in decreased reactive oxygen species metabolic process, in Skull, Osteoblasts, Cell Line (PMID 24125835)
- morin results in decreased reactive oxygen species metabolic process, in Skull, Osteoblasts, Cell Line (PMID 24125835)
- 2-chloro-5-nitrobenzanilide inhibits the reaction [morin inhibits the reaction [COL2A1 protein results in increased T-helper 17 cell lineage commitment]], in Lymph Nodes (PMID 36121554)
- 2-chloro-5-nitrobenzanilide inhibits the reaction [morin inhibits the reaction [[COL2A1 protein results in increased T-helper 17 cell lineage commitment] which results in increased expression of IL17A protein]], in Lymph Nodes (PMID 36121554)
- 2-chloro-5-nitrobenzanilide inhibits the reaction [morin results in decreased T-helper 17 cell lineage commitment], in T-Lymphocytes, Cells, Cultured (PMID 36121554)
- 2-chloro-5-nitrobenzanilide inhibits the reaction [[morin results in decreased T-helper 17 cell lineage commitment] which results in decreased expression of FASN mRNA], in T-Lymphocytes, Cells, Cultured (PMID 36121554)
- 2-chloro-5-nitrobenzanilide inhibits the reaction [[morin results in decreased T-helper 17 cell lineage commitment] which results in decreased expression of FASN protein], in T-Lymphocytes, Cells, Cultured (PMID 36121554)
- 2-chloro-5-nitrobenzanilide inhibits the reaction [[morin results in decreased T-helper 17 cell lineage commitment] which results in decreased expression of IL17A mRNA], in T-Lymphocytes, Cells, Cultured (PMID 36121554)
- 2-chloro-5-nitrobenzanilide inhibits the reaction [[morin results in decreased T-helper 17 cell lineage commitment] which results in decreased expression of IL21 mRNA], in T-Lymphocytes, Cells, Cultured (PMID 36121554)
- 2-chloro-5-nitrobenzanilide inhibits the reaction [[morin results in decreased T-helper 17 cell lineage commitment] which results in decreased expression of IL22 mRNA], in T-Lymphocytes, Cells, Cultured (PMID 36121554)
- FASN protein affects the reaction [morin inhibits the reaction [COL2A1 protein results in increased T-helper 17 cell lineage commitment]], in Lymph Nodes (PMID 36121554)
- FASN protein affects the reaction [morin inhibits the reaction [[COL2A1 protein results in increased T-helper 17 cell lineage commitment] which results in increased expression of IL17A protein]], in Lymph Nodes (PMID 36121554)
- FASN protein inhibits the reaction [morin results in decreased T-helper 17 cell lineage commitment], in T-Lymphocytes, Cells, Cultured (PMID 36121554)
- FASN protein inhibits the reaction [[morin results in decreased T-helper 17 cell lineage commitment] inhibits the reaction [RORC protein alternative form binds to IL17A promoter]], in T-Lymphocytes, Cells, Cultured (PMID 36121554)
- morin inhibits the reaction [COL2A1 protein results in increased T-helper 17 cell lineage commitment], in Lymph Nodes (PMID 36121554)
- morin inhibits the reaction [[COL2A1 protein results in increased T-helper 17 cell lineage commitment] which results in increased expression of IL17A protein], in Lymph Nodes (PMID 36121554)
- morin results in decreased T-helper 17 cell lineage commitment, in T-Lymphocytes, Cells, Cultured (PMID 36121554)
- [morin results in decreased T-helper 17 cell lineage commitment] inhibits the reaction [RORC protein alternative form binds to IL17A promoter], in T-Lymphocytes, Cells, Cultured (PMID 36121554)
- [morin results in decreased T-helper 17 cell lineage commitment] which affects triglyceride metabolic process, in T-Lymphocytes, Cells, Cultured (PMID 36121554)
- [[morin results in decreased T-helper 17 cell lineage commitment] which affects triglyceride metabolic process] which results in decreased abundance of Triglycerides, in T-Lymphocytes, Cells, Cultured (PMID 36121554)
- [morin results in decreased T-helper 17 cell lineage commitment] which results in decreased abundance of decanoic acid, in T-Lymphocytes, Cells, Cultured (PMID 36121554)
- [morin results in decreased T-helper 17 cell lineage commitment] which results in decreased abundance of Linoleic Acid, in T-Lymphocytes, Cells, Cultured (PMID 36121554)
- [morin results in decreased T-helper 17 cell lineage commitment] which results in decreased abundance of Oleic Acid, in T-Lymphocytes, Cells, Cultured (PMID 36121554)
- [morin results in decreased T-helper 17 cell lineage commitment] which results in decreased abundance of pelargonic acid, in T-Lymphocytes, Cells, Cultured (PMID 36121554)
- [morin results in decreased T-helper 17 cell lineage commitment] which results in decreased abundance of stearic acid, in T-Lymphocytes, Cells, Cultured (PMID 36121554)
- [morin results in decreased T-helper 17 cell lineage commitment] which results in decreased abundance of Triglycerides, in T-Lymphocytes, Cells, Cultured (PMID 36121554)
- [morin results in decreased T-helper 17 cell lineage commitment] which results in decreased expression of ACACA protein, in T-Lymphocytes, Cells, Cultured (PMID 36121554)
- [morin results in decreased T-helper 17 cell lineage commitment] which results in decreased expression of ACLY protein, in T-Lymphocytes, Cells, Cultured (PMID 36121554)
- [morin results in decreased T-helper 17 cell lineage commitment] which results in decreased expression of FASN mRNA, in T-Lymphocytes, Cells, Cultured (PMID 36121554)
- [morin results in decreased T-helper 17 cell lineage commitment] which results in decreased expression of FASN protein, in T-Lymphocytes, Cells, Cultured (PMID 36121554)
- [morin results in decreased T-helper 17 cell lineage commitment] which results in decreased expression of IL17A mRNA, in T-Lymphocytes, Cells, Cultured (PMID 36121554)
- [morin results in decreased T-helper 17 cell lineage commitment] which results in decreased expression of IL21 mRNA, in T-Lymphocytes, Cells, Cultured (PMID 36121554)
- [morin results in decreased T-helper 17 cell lineage commitment] which results in decreased expression of IL22 mRNA, in T-Lymphocytes, Cells, Cultured (PMID 36121554)
- [morin results in decreased T-helper 17 cell lineage commitment] which results in decreased expression of RORC mRNA alternative form, in T-Lymphocytes, Cells, Cultured (PMID 36121554)
- Oleic Acid inhibits the reaction [morin results in decreased T-helper 17 cell lineage commitment], in T-Lymphocytes, Cells, Cultured (PMID 36121554)
- Oleic Acid inhibits the reaction [[morin results in decreased T-helper 17 cell lineage commitment] inhibits the reaction [RORC protein alternative form binds to IL17A promoter]], in T-Lymphocytes, Cells, Cultured (PMID 36121554)
- Palmitic Acid inhibits the reaction [morin results in decreased T-helper 17 cell lineage commitment], in T-Lymphocytes, Cells, Cultured (PMID 36121554)
- Palmitic Acid inhibits the reaction [[morin results in decreased T-helper 17 cell lineage commitment] inhibits the reaction [RORC protein alternative form binds to IL17A promoter]], in T-Lymphocytes, Cells, Cultured (PMID 36121554)
- PPARG protein affects the reaction [morin results in decreased T-helper 17 cell lineage commitment], in T-Lymphocytes, Cells, Cultured (PMID 36121554)
- PPARG protein affects the reaction [[morin results in decreased T-helper 17 cell lineage commitment] which results in decreased expression of FASN mRNA], in T-Lymphocytes, Cells, Cultured (PMID 36121554)
- PPARG protein affects the reaction [[morin results in decreased T-helper 17 cell lineage commitment] which results in decreased expression of FASN protein], in T-Lymphocytes, Cells, Cultured (PMID 36121554)
- PPARG protein affects the reaction [[morin results in decreased T-helper 17 cell lineage commitment] which results in decreased expression of IL17A mRNA], in T-Lymphocytes, Cells, Cultured (PMID 36121554)
- PPARG protein affects the reaction [[morin results in decreased T-helper 17 cell lineage commitment] which results in decreased expression of IL21 mRNA], in T-Lymphocytes, Cells, Cultured (PMID 36121554)
- PPARG protein affects the reaction [[morin results in decreased T-helper 17 cell lineage commitment] which results in decreased expression of IL22 mRNA], in T-Lymphocytes, Cells, Cultured (PMID 36121554)
- SCD1 protein inhibits the reaction [[morin results in decreased T-helper 17 cell lineage commitment] inhibits the reaction [RORC protein alternative form binds to IL17A promoter]], in T-Lymphocytes, Cells, Cultured (PMID 36121554)
- SP1 protein affects the reaction [[morin results in decreased T-helper 17 cell lineage commitment] which results in decreased expression of FASN mRNA], in T-Lymphocytes, Cells, Cultured (PMID 36121554)
